Organism: Burkholderia lata (strain ATCC 17760 / DSM 23089 / LMG 22485 / NCIMB 9086 / R18194 / 383)

Member: 1,4-alpha-glucan branching enzyme GlgB, gene glgB (Bcep18194_C7032), UniProt Q39N89, EC 2.4.1.18
  Transfers a segment of a (1->4)-alpha-D-glucan chain to a primary hydroxy group in a similar glucan chain.
  Function: Catalyzes the formation of the alpha-1,6-glucosidic linkages in glycogen by scission of a 1,4-alpha-linked oligosaccharide from growing alpha-1,4-glucan chains and the subsequent attachment of the oligosaccharide to the alpha-1,6 position.
  Evidence for the pathway: by sequence model

Pathway: glycogen biosynthesis (glycan biosynthesis) in Burkholderia lata (strain ATCC 17760 / DSM 23089 / LMG 22485 / NCIMB 9086 / R18194 / 383).
